Text mining of the figure suggests these Homo sapiens genes: SUFU, SMO, DHH, IHH, SHH, HHIP, BOC, GSK3B

Caption: The Hedgehog signaling cascade. (A) In the absence of its ligand, the Hh receptor PTCH localizes to the primary cilium where it interferes with SMO ciliary trafficking and activation. GLI proteins are sequestered in the cytoplasm by SUFU where they undergo phosphorylation followed by either degradation or processing into repressor forms (GLIR). Both GLI2 and GLI3 undergo proteolytic modification into repressor forms GLI2R and GLI3R, whereas GLI1, lacking a repressor domain does not. (B) Upon Hh ligand binding, PTCH suppression of SMO is relieved resulting in SMO ciliary translocation and activation. Cell surface receptors regulating Hh ligand‐PTCH interaction include positive regulators CDO* (cell adhesion molecule‐related/downregulated by oncogenes), BOC* (brother of Cdo), and GAS1* (growth arrest‐specific gene 1) and negative regulator HHIP (Hh‐interacting protein). Activated SMO promotes trafficking of SUFU‐GLI complexes to the distal cilium followed by dissociation of GLI proteins from SUFU. Activation of GLI1 and inhibition of GLI2 and GLI3 proteolytic processing occur leading to formation of full‐length GLI transcription factors in their activator form (GLIA). Nuclear translocation of GLIA ensues and leads to upregulation of Hh target genes. Functional redundancy exists between GLI1 and GLI2; both GLI1 and GLI2 regulate the expression of overlapping target genes and GLI2 also upregulates GLI1 expression. GLI‐mediated transcriptional output is also influenced by the context‐dependent activator/repressor functions of GLI. Different combinations of activator and repressor forms of GLI regulate the expression of either distinct or partially overlapping sets of genes, ultimately leading to diverse cellular responses. *While the role of BOC, GAS1, and CDO has been described in non‐small‐cell lung cancer, pancreatic, and prostate cancer, a direct connection to Hh signaling in TNBC, specifically, has not been reported.
Paper: The hedgehog pathway in triple‐negative breast cancer. Joyce G. Habib, et al. Cancer Med. 2016 Oct;5(10):2989-3006. PMC5083752, F1
Pathway figure: Hedgehog signaling cascade
